DDT
Oryzias latipes, Comparative Toxicogenomics Database, MeSH D003634

DDT metabolite results in increased activity of protein:
- ESR1 (PMID 24689804)
